Reaction catalysed:
- Hydrolysis of soluble and insoluble elastin. Specific cleavages are also produced at 14-Ala-|-Leu-15 and 16-Tyr-|-Leu-17 in the B chain of insulin
Cofactors recorded on its proteins: Ca(2+) (4), Zn(2+) (4)

Swiss-Prot proteins (4 in 4 organisms):
- Homo sapiens (Human): MMP12 (P39900)
- Mus musculus (Mouse): Mmp12 (P34960)
- Oryctolagus cuniculus (Rabbit): MMP12 (P79227)
- Rattus norvegicus (Rat): Mmp12 (Q63341)

This is EC 3.4.24.65, macrophage elastase.
Other names: matrix metalloproteinase 12; metalloelastase
Class: Hydrolases (EC 3.-.-.-) > Acting on peptide bonds (peptidases) (EC 3.4.-.-) > Metalloendopeptidases (EC 3.4.24.-)
Comments:
- Belongs to peptidase family M10B.
